Possible Homo sapiens genes, matched automatically to the figure's text: NFKB1, RELA, RELB, REL, NFKB2, WNT1, WNT2, WNT2B, WNT3, WNT3A, WNT4, WNT6, WNT7A, WNT7B, WNT8A, WNT8B, WNT9A, WNT9B, WNT10A, WNT10B, WNT11, WNT16, WNT5A, WNT5B, CTNNB1, AKT1, AKT2, AKT3, PIK3CA, PIK3CB, PIK3CD, PIK3CG, PIK3R3, PIK3R4, PIK3R5, PIK3R6, PIK3R1, PIK3R2, STAT3, DECR1, PRKCB, PTK2, TLR1, TLR2, TLR3, TLR4, TLR5, TLR6, TLR7, TLR8, TLR9, TLR10, PTK2B, SOD1, SOD2, SOD3

Caption: The signalling pathways and pathophysiology of phlebitis.
Paper: Progress in Research on the Mechanisms and Interventions of Phlebitis from the Perspective of Vascular Endothelial Cell and Signaling Pathway. Ling-Ling Zhu, et al. J Inflamm Res. 2023;16:6469-6481. PMC10759916, F2
Pathway figure: Progress in Research on the Mechanisms and Interventions of Phlebitis from the Perspective of Vascular Endothelial Cell and Signaling Pathway
